# Inosine 5'-tetraphosphate
KEGG compound C03614

Properties
* Formula: C10H16N4O17P4
* Exact mass: 587.9461
* Mol weight: 588.15

Reactions
* Inosine 5'-tetraphosphate + H2O <=> ITP + Orthophosphate (R00723, EC 3.6.1.14)

Pathways
* Purine metabolism (map00230)
* Metabolic pathways (map01100)

Cross-references
* PubChem: 6400
* ChEBI: 28505
* J-GLOBAL: J952.101A
